Curated chemical-gene interactions, Comparative Toxicogenomics Database
Organism: Cricetulus griseus

The compound results in decreased activity of protein:
- SLCO1B1 (PMID 38761881)

Compound: akebia saponin D (MeSH C534004)
